MNXR179200: Dipeptide transport (gly-asn) (extracellular to periplasm)

Reaction: gly-L-asn (MNXM525978) [side 1] = gly-L-asn (MNXM525978) [side 2]
Mass and charge balanced. Transport between compartments.
Compounds:
- gly-L-asn (MNXM525978; seedM:cpd29690)

The same reaction in each source database:
- ModelSEED rxn30277 (Dipeptide transport (gly-asn) (extracellular to periplasm); DIPEPGNtex; Dipeptide transport (gly-asn)): gly-L-asn [inside] = gly-L-asn [outside]
